Apoptosis of T cells and the control of inflammatory bowel disease: therapeutic implications
Apoptosis of T cells and the control of inflammatory bowel disease: therapeutic implications. J Mudter, et al. Gut. 2007 Feb;56(2):293-303. PMC1856765, F7

Tumour necrosis factor (TNF) appears in two forms: soluble TNF (sTNF) is shed from the cell surface on enzymatic cleavage of the membrane‐bound form (mTNF). sTNF has a high affinity for the TNF receptor (TNFR)1 and induces pro‐apoptotic signals on ligation. TNFR1 assembles a death‐inducing signal complex (DISC) similar to that of FAS/CD95 and exerts its effect via activation of caspases. On the other hand, mTNF has a high affinity for TNFR2 that rather induces antiapoptotic signals via activation of the nuclear factor (NF)κβ pathway and the mitogen‐activated protein kinase (MAPK) cascade. NFκβ might also exert an antiapoptotic function via inhibition of the FAS‐associated death domain (FADD) and formation of the DISC. In some cells, NFκβ up regulates the FLICE inhibitory protein (FLIP). Some data also suggest that NFκβ is induced by TNFR1, resulting in a complex cross‐talk of both TNF receptors. MAPKs such as extracellular signal‐regulated kinase1/2, c‐Jun N‐terminal kinase and p38 can activate transcription factor targets (c‐Jun, ATF2), turning on genes that regulate growth and apoptosis. These factors also contribute to initiation of transcription of pro‐inflammatory and antiapoptotic cytokines such as interleukin (IL)6 and TNF. CNI‐1493 is a composite that inhibits phosphorylation and activation of several MAPKs. A different mechanism is shown in cell 2: infliximab might induce reverse signalling on binding to mTNF. In turn, activation of pro‐apoptotic pathways including activation of upstream caspases and the mitochondrial pathway via BAX induces apoptosis of T cells and monocytes.

Automatic matches of the figure's words to Homo sapiens gene names (unchecked): BAX, FADD, CS, ATF2, IL6, TNF
